Deacylation: reactions of human microbiome metabolites

Source: MiMeDB, the Microbial Metabolites Database

Reactions (main precursor => main product)
CL(15:1(9Z)/15:1(11Z)/16:1(9Z)/24:1(11Z)) => 2-MLCL(15:1(9Z)/0:0/16:1(9Z)/24:1(11Z)); enzyme: Cardiolipin-specific deacylase 1, mitochondrial; found in 2 microbes, among them Saccharomyces cerevisiae, Schizosaccharomyces pombe; source RHEA
CL(15:1(9Z)/15:1(11Z)/16:1(9Z)/24:1(9Z)) => 2-MLCL(15:1(9Z)/0:0/16:1(9Z)/24:1(9Z)); enzyme: Cardiolipin-specific deacylase 1, mitochondrial; found in 2 microbes, among them Saccharomyces cerevisiae, Schizosaccharomyces pombe; source RHEA
CL(15:1(9Z)/15:1(11Z)/16:1(9Z)/26:0) => 2-MLCL(15:1(9Z)/0:0/16:1(9Z)/26:0); enzyme: Cardiolipin-specific deacylase 1, mitochondrial; found in 2 microbes, among them Saccharomyces cerevisiae, Schizosaccharomyces pombe; source RHEA
CL(15:1(9Z)/15:1(11Z)/16:1(9Z)/26:1(11Z)) => 2-MLCL(15:1(9Z)/0:0/16:1(9Z)/26:1(11Z)); enzyme: Cardiolipin-specific deacylase 1, mitochondrial; found in 2 microbes, among them Saccharomyces cerevisiae, Schizosaccharomyces pombe; source RHEA
CL(15:1(9Z)/15:1(11Z)/18:0/18:1(11Z)) => 2-MLCL(15:1(9Z)/0:0/18:0/18:1(11Z)); enzyme: Cardiolipin-specific deacylase 1, mitochondrial; found in 2 microbes, among them Saccharomyces cerevisiae, Schizosaccharomyces pombe; source RHEA
CL(15:1(9Z)/15:1(11Z)/18:0/18:1(9Z)) => 2-MLCL(15:1(9Z)/0:0/18:0/18:1(9Z)); enzyme: Cardiolipin-specific deacylase 1, mitochondrial; found in 2 microbes, among them Saccharomyces cerevisiae, Schizosaccharomyces pombe; source RHEA
CL(15:1(9Z)/15:1(11Z)/18:0/20:0) => 2-MLCL(15:1(9Z)/0:0/18:0/20:0); enzyme: Cardiolipin-specific deacylase 1, mitochondrial; found in 2 microbes, among them Saccharomyces cerevisiae, Schizosaccharomyces pombe; source RHEA
CL(15:1(9Z)/15:1(11Z)/18:0/20:1(11Z)) => 2-MLCL(15:1(9Z)/0:0/18:0/20:1(11Z)); enzyme: Cardiolipin-specific deacylase 1, mitochondrial; found in 2 microbes, among them Saccharomyces cerevisiae, Schizosaccharomyces pombe; source RHEA
CL(15:1(9Z)/15:1(11Z)/18:0/20:1(13Z)) => 2-MLCL(15:1(9Z)/0:0/18:0/20:1(13Z)); enzyme: Cardiolipin-specific deacylase 1, mitochondrial; found in 2 microbes, among them Saccharomyces cerevisiae, Schizosaccharomyces pombe; source RHEA
CL(15:1(9Z)/15:1(11Z)/18:0/22:0) => 2-MLCL(15:1(9Z)/0:0/18:0/22:0); enzyme: Cardiolipin-specific deacylase 1, mitochondrial; found in 2 microbes, among them Saccharomyces cerevisiae, Schizosaccharomyces pombe; source RHEA
CL(15:1(9Z)/15:1(11Z)/18:0/22:1(11Z)) => 2-MLCL(15:1(9Z)/0:0/18:0/22:1(11Z)); enzyme: Cardiolipin-specific deacylase 1, mitochondrial; found in 2 microbes, among them Saccharomyces cerevisiae, Schizosaccharomyces pombe; source RHEA
CL(15:1(9Z)/15:1(11Z)/18:0/22:1(9Z)) => 2-MLCL(15:1(9Z)/0:0/18:0/22:1(9Z)); enzyme: Cardiolipin-specific deacylase 1, mitochondrial; found in 2 microbes, among them Saccharomyces cerevisiae, Schizosaccharomyces pombe; source RHEA
CL(15:1(9Z)/15:1(11Z)/18:0/24:0) => 2-MLCL(15:1(9Z)/0:0/18:0/24:0); enzyme: Cardiolipin-specific deacylase 1, mitochondrial; found in 2 microbes, among them Saccharomyces cerevisiae, Schizosaccharomyces pombe; source RHEA
CL(15:1(9Z)/15:1(11Z)/18:0/24:1(11Z)) => 2-MLCL(15:1(9Z)/0:0/18:0/24:1(11Z)); enzyme: Cardiolipin-specific deacylase 1, mitochondrial; found in 2 microbes, among them Saccharomyces cerevisiae, Schizosaccharomyces pombe; source RHEA
CL(15:1(9Z)/15:1(11Z)/18:0/24:1(9Z)) => 2-MLCL(15:1(9Z)/0:0/18:0/24:1(9Z)); enzyme: Cardiolipin-specific deacylase 1, mitochondrial; found in 2 microbes, among them Saccharomyces cerevisiae, Schizosaccharomyces pombe; source RHEA
CL(15:1(9Z)/15:1(11Z)/18:1(11Z)/20:0) => 2-MLCL(15:1(9Z)/0:0/18:1(11Z)/20:0); enzyme: Cardiolipin-specific deacylase 1, mitochondrial; found in 2 microbes, among them Saccharomyces cerevisiae, Schizosaccharomyces pombe; source RHEA
CL(15:1(9Z)/15:1(11Z)/18:1(11Z)/20:1(11Z)) => 2-MLCL(15:1(9Z)/0:0/18:1(11Z)/20:1(11Z)); enzyme: Cardiolipin-specific deacylase 1, mitochondrial; found in 2 microbes, among them Saccharomyces cerevisiae, Schizosaccharomyces pombe; source RHEA
CL(15:1(9Z)/15:1(11Z)/18:1(11Z)/20:1(13Z)) => 2-MLCL(15:1(9Z)/0:0/18:1(11Z)/20:1(13Z)); enzyme: Cardiolipin-specific deacylase 1, mitochondrial; found in 2 microbes, among them Saccharomyces cerevisiae, Schizosaccharomyces pombe; source RHEA
CL(15:1(9Z)/15:1(11Z)/18:1(11Z)/22:0) => 2-MLCL(15:1(9Z)/0:0/18:1(11Z)/22:0); enzyme: Cardiolipin-specific deacylase 1, mitochondrial; found in 2 microbes, among them Saccharomyces cerevisiae, Schizosaccharomyces pombe; source RHEA
CL(15:1(9Z)/15:1(11Z)/18:1(11Z)/22:1(11Z)) => 2-MLCL(15:1(9Z)/0:0/18:1(11Z)/22:1(11Z)); enzyme: Cardiolipin-specific deacylase 1, mitochondrial; found in 2 microbes, among them Saccharomyces cerevisiae, Schizosaccharomyces pombe; source RHEA
CL(15:1(9Z)/15:1(11Z)/18:1(11Z)/22:1(9Z)) => 2-MLCL(15:1(9Z)/0:0/18:1(11Z)/22:1(9Z)); enzyme: Cardiolipin-specific deacylase 1, mitochondrial; found in 2 microbes, among them Saccharomyces cerevisiae, Schizosaccharomyces pombe; source RHEA
CL(15:1(9Z)/15:1(11Z)/18:1(11Z)/24:0) => 2-MLCL(15:1(9Z)/0:0/18:1(11Z)/24:0); enzyme: Cardiolipin-specific deacylase 1, mitochondrial; found in 2 microbes, among them Saccharomyces cerevisiae, Schizosaccharomyces pombe; source RHEA
CL(15:1(9Z)/15:1(11Z)/18:1(11Z)/24:1(11Z)) => 2-MLCL(15:1(9Z)/0:0/18:1(11Z)/24:1(11Z)); enzyme: Cardiolipin-specific deacylase 1, mitochondrial; found in 2 microbes, among them Saccharomyces cerevisiae, Schizosaccharomyces pombe; source RHEA
CL(15:1(9Z)/15:1(11Z)/18:1(11Z)/24:1(9Z)) => 2-MLCL(15:1(9Z)/0:0/18:1(11Z)/24:1(9Z)); enzyme: Cardiolipin-specific deacylase 1, mitochondrial; found in 2 microbes, among them Saccharomyces cerevisiae, Schizosaccharomyces pombe; source RHEA
CL(15:1(9Z)/15:1(11Z)/18:1(9Z)/20:0) => 2-MLCL(15:1(9Z)/0:0/18:1(9Z)/20:0); enzyme: Cardiolipin-specific deacylase 1, mitochondrial; found in 2 microbes, among them Saccharomyces cerevisiae, Schizosaccharomyces pombe; source RHEA
CL(15:1(9Z)/15:1(11Z)/18:1(9Z)/20:1(11Z)) => 2-MLCL(15:1(9Z)/0:0/18:1(9Z)/20:1(11Z)); enzyme: Cardiolipin-specific deacylase 1, mitochondrial; found in 2 microbes, among them Saccharomyces cerevisiae, Schizosaccharomyces pombe; source RHEA
CL(15:1(9Z)/15:1(11Z)/18:1(9Z)/20:1(13Z)) => 2-MLCL(15:1(9Z)/0:0/18:1(9Z)/20:1(13Z)); enzyme: Cardiolipin-specific deacylase 1, mitochondrial; found in 2 microbes, among them Saccharomyces cerevisiae, Schizosaccharomyces pombe; source RHEA
CL(15:1(9Z)/15:1(11Z)/18:1(9Z)/22:0) => 2-MLCL(15:1(9Z)/0:0/18:1(9Z)/22:0); enzyme: Cardiolipin-specific deacylase 1, mitochondrial; found in 2 microbes, among them Saccharomyces cerevisiae, Schizosaccharomyces pombe; source RHEA
CL(15:1(9Z)/15:1(11Z)/18:1(9Z)/22:1(11Z)) => 2-MLCL(15:1(9Z)/0:0/18:1(9Z)/22:1(11Z)); enzyme: Cardiolipin-specific deacylase 1, mitochondrial; found in 2 microbes, among them Saccharomyces cerevisiae, Schizosaccharomyces pombe; source RHEA
CL(15:1(9Z)/15:1(11Z)/18:1(9Z)/22:1(9Z)) => 2-MLCL(15:1(9Z)/0:0/18:1(9Z)/22:1(9Z)); enzyme: Cardiolipin-specific deacylase 1, mitochondrial; found in 2 microbes, among them Saccharomyces cerevisiae, Schizosaccharomyces pombe; source RHEA
CL(15:1(9Z)/15:1(11Z)/18:1(9Z)/24:0) => 2-MLCL(15:1(9Z)/0:0/18:1(9Z)/24:0); enzyme: Cardiolipin-specific deacylase 1, mitochondrial; found in 2 microbes, among them Saccharomyces cerevisiae, Schizosaccharomyces pombe; source RHEA
CL(15:1(9Z)/15:1(11Z)/18:1(9Z)/24:1(11Z)) => 2-MLCL(15:1(9Z)/0:0/18:1(9Z)/24:1(11Z)); enzyme: Cardiolipin-specific deacylase 1, mitochondrial; found in 2 microbes, among them Saccharomyces cerevisiae, Schizosaccharomyces pombe; source RHEA
CL(15:1(9Z)/15:1(11Z)/18:1(9Z)/24:1(9Z)) => 2-MLCL(15:1(9Z)/0:0/18:1(9Z)/24:1(9Z)); enzyme: Cardiolipin-specific deacylase 1, mitochondrial; found in 2 microbes, among them Saccharomyces cerevisiae, Schizosaccharomyces pombe; source RHEA
CL(15:1(9Z)/15:1(11Z)/20:0/20:1(11Z)) => 2-MLCL(15:1(9Z)/0:0/20:0/20:1(11Z)); enzyme: Cardiolipin-specific deacylase 1, mitochondrial; found in 2 microbes, among them Saccharomyces cerevisiae, Schizosaccharomyces pombe; source RHEA
CL(15:1(9Z)/15:1(11Z)/20:0/20:1(13Z)) => 2-MLCL(15:1(9Z)/0:0/20:0/20:1(13Z)); enzyme: Cardiolipin-specific deacylase 1, mitochondrial; found in 2 microbes, among them Saccharomyces cerevisiae, Schizosaccharomyces pombe; source RHEA
CL(15:1(9Z)/15:1(11Z)/20:0/22:0) => 2-MLCL(15:1(9Z)/0:0/20:0/22:0); enzyme: Cardiolipin-specific deacylase 1, mitochondrial; found in 2 microbes, among them Saccharomyces cerevisiae, Schizosaccharomyces pombe; source RHEA
CL(15:1(9Z)/15:1(11Z)/20:0/22:1(11Z)) => 2-MLCL(15:1(9Z)/0:0/20:0/22:1(11Z)); enzyme: Cardiolipin-specific deacylase 1, mitochondrial; found in 2 microbes, among them Saccharomyces cerevisiae, Schizosaccharomyces pombe; source RHEA
CL(15:1(9Z)/15:1(11Z)/20:0/22:1(9Z)) => 2-MLCL(15:1(9Z)/0:0/20:0/22:1(9Z)); enzyme: Cardiolipin-specific deacylase 1, mitochondrial; found in 2 microbes, among them Saccharomyces cerevisiae, Schizosaccharomyces pombe; source RHEA
CL(15:1(9Z)/15:1(11Z)/20:1(11Z)/22:0) => 2-MLCL(15:1(9Z)/0:0/20:1(11Z)/22:0); enzyme: Cardiolipin-specific deacylase 1, mitochondrial; found in 2 microbes, among them Saccharomyces cerevisiae, Schizosaccharomyces pombe; source RHEA
CL(15:1(9Z)/15:1(11Z)/20:1(11Z)/22:1(11Z)) => 2-MLCL(15:1(9Z)/0:0/20:1(11Z)/22:1(11Z)); enzyme: Cardiolipin-specific deacylase 1, mitochondrial; found in 2 microbes, among them Saccharomyces cerevisiae, Schizosaccharomyces pombe; source RHEA
CL(15:1(9Z)/15:1(11Z)/20:1(11Z)/22:1(9Z)) => 2-MLCL(15:1(9Z)/0:0/20:1(11Z)/22:1(9Z)); enzyme: Cardiolipin-specific deacylase 1, mitochondrial; found in 2 microbes, among them Saccharomyces cerevisiae, Schizosaccharomyces pombe; source RHEA
CL(15:1(9Z)/15:1(11Z)/20:1(13Z)/22:0) => 2-MLCL(15:1(9Z)/0:0/20:1(13Z)/22:0); enzyme: Cardiolipin-specific deacylase 1, mitochondrial; found in 2 microbes, among them Saccharomyces cerevisiae, Schizosaccharomyces pombe; source RHEA
CL(15:1(9Z)/15:1(11Z)/20:1(13Z)/22:1(11Z)) => 2-MLCL(15:1(9Z)/0:0/20:1(13Z)/22:1(11Z)); enzyme: Cardiolipin-specific deacylase 1, mitochondrial; found in 2 microbes, among them Saccharomyces cerevisiae, Schizosaccharomyces pombe; source RHEA
CL(15:1(9Z)/15:1(11Z)/20:1(13Z)/22:1(9Z)) => 2-MLCL(15:1(9Z)/0:0/20:1(13Z)/22:1(9Z)); enzyme: Cardiolipin-specific deacylase 1, mitochondrial; found in 2 microbes, among them Saccharomyces cerevisiae, Schizosaccharomyces pombe; source RHEA
CL(15:1(9Z)/15:1(9Z)/15:1(11Z)/15:1(11Z)) => 2-MLCL(15:1(9Z)/0:0/15:1(11Z)/15:1(11Z)); enzyme: Cardiolipin-specific deacylase 1, mitochondrial; found in 2 microbes, among them Saccharomyces cerevisiae, Schizosaccharomyces pombe; source RHEA
CL(15:1(9Z)/15:1(9Z)/15:1(11Z)/15:1(9Z)) => 2-MLCL(15:1(9Z)/0:0/15:1(11Z)/15:1(9Z)); enzyme: Cardiolipin-specific deacylase 1, mitochondrial; found in 2 microbes, among them Saccharomyces cerevisiae, Schizosaccharomyces pombe; source RHEA
CL(15:1(9Z)/15:1(9Z)/15:1(11Z)/23:1(11Z)) => 2-MLCL(15:1(9Z)/0:0/15:1(11Z)/23:1(11Z)); enzyme: Cardiolipin-specific deacylase 1, mitochondrial; found in 2 microbes, among them Saccharomyces cerevisiae, Schizosaccharomyces pombe; source RHEA
CL(15:1(9Z)/15:1(9Z)/15:1(11Z)/23:1(9Z)) => 2-MLCL(15:1(9Z)/0:0/15:1(11Z)/23:1(9Z)); enzyme: Cardiolipin-specific deacylase 1, mitochondrial; found in 2 microbes, among them Saccharomyces cerevisiae, Schizosaccharomyces pombe; source RHEA
CL(15:1(9Z)/15:1(9Z)/15:1(11Z)/25:0) => 2-MLCL(15:1(9Z)/0:0/15:1(11Z)/25:0); enzyme: Cardiolipin-specific deacylase 1, mitochondrial; found in 2 microbes, among them Saccharomyces cerevisiae, Schizosaccharomyces pombe; source RHEA
CL(15:1(9Z)/15:1(9Z)/15:1(11Z)/25:1(11Z)) => 2-MLCL(15:1(9Z)/0:0/15:1(11Z)/25:1(11Z)); enzyme: Cardiolipin-specific deacylase 1, mitochondrial; found in 2 microbes, among them Saccharomyces cerevisiae, Schizosaccharomyces pombe; source RHEA
CL(15:1(9Z)/15:1(9Z)/15:1(11Z)/25:1(9Z)) => 2-MLCL(15:1(9Z)/0:0/15:1(11Z)/25:1(9Z)); enzyme: Cardiolipin-specific deacylase 1, mitochondrial; found in 2 microbes, among them Saccharomyces cerevisiae, Schizosaccharomyces pombe; source RHEA
CL(15:1(9Z)/15:1(9Z)/15:1(11Z)/27:0) => 2-MLCL(15:1(9Z)/0:0/15:1(11Z)/27:0); enzyme: Cardiolipin-specific deacylase 1, mitochondrial; found in 2 microbes, among them Saccharomyces cerevisiae, Schizosaccharomyces pombe; source RHEA
CL(15:1(9Z)/15:1(9Z)/15:1(11Z)/27:1(11Z)) => 2-MLCL(15:1(9Z)/0:0/15:1(11Z)/27:1(11Z)); enzyme: Cardiolipin-specific deacylase 1, mitochondrial; found in 2 microbes, among them Saccharomyces cerevisiae, Schizosaccharomyces pombe; source RHEA
CL(15:1(9Z)/15:1(9Z)/15:1(11Z)/27:1(9Z)) => 2-MLCL(15:1(9Z)/0:0/15:1(11Z)/27:1(9Z)); enzyme: Cardiolipin-specific deacylase 1, mitochondrial; found in 2 microbes, among them Saccharomyces cerevisiae, Schizosaccharomyces pombe; source RHEA
CL(15:1(9Z)/15:1(9Z)/15:1(9Z)/15:1(11Z)) => 2-MLCL(15:1(9Z)/0:0/15:1(9Z)/15:1(11Z)); enzyme: Cardiolipin-specific deacylase 1, mitochondrial; found in 2 microbes, among them Saccharomyces cerevisiae, Schizosaccharomyces pombe; source RHEA
CL(15:1(9Z)/15:1(9Z)/15:1(9Z)/15:1(9Z)) => 2-MLCL(15:1(9Z)/0:0/15:1(9Z)/15:1(9Z)); enzyme: Cardiolipin-specific deacylase 1, mitochondrial; found in 2 microbes, among them Saccharomyces cerevisiae, Schizosaccharomyces pombe; source RHEA
CL(15:1(9Z)/15:1(9Z)/15:1(9Z)/23:1(11Z)) => 2-MLCL(15:1(9Z)/0:0/15:1(9Z)/23:1(11Z)); enzyme: Cardiolipin-specific deacylase 1, mitochondrial; found in 2 microbes, among them Saccharomyces cerevisiae, Schizosaccharomyces pombe; source RHEA
CL(15:1(9Z)/15:1(9Z)/15:1(9Z)/23:1(9Z)) => 2-MLCL(15:1(9Z)/0:0/15:1(9Z)/23:1(9Z)); enzyme: Cardiolipin-specific deacylase 1, mitochondrial; found in 2 microbes, among them Saccharomyces cerevisiae, Schizosaccharomyces pombe; source RHEA
CL(15:1(9Z)/15:1(9Z)/15:1(9Z)/25:0) => 2-MLCL(15:1(9Z)/0:0/15:1(9Z)/25:0); enzyme: Cardiolipin-specific deacylase 1, mitochondrial; found in 2 microbes, among them Saccharomyces cerevisiae, Schizosaccharomyces pombe; source RHEA
CL(15:1(9Z)/15:1(9Z)/15:1(9Z)/25:1(11Z)) => 2-MLCL(15:1(9Z)/0:0/15:1(9Z)/25:1(11Z)); enzyme: Cardiolipin-specific deacylase 1, mitochondrial; found in 2 microbes, among them Saccharomyces cerevisiae, Schizosaccharomyces pombe; source RHEA
CL(15:1(9Z)/15:1(9Z)/15:1(9Z)/25:1(9Z)) => 2-MLCL(15:1(9Z)/0:0/15:1(9Z)/25:1(9Z)); enzyme: Cardiolipin-specific deacylase 1, mitochondrial; found in 2 microbes, among them Saccharomyces cerevisiae, Schizosaccharomyces pombe; source RHEA
CL(15:1(9Z)/15:1(9Z)/15:1(9Z)/27:0) => 2-MLCL(15:1(9Z)/0:0/15:1(9Z)/27:0); enzyme: Cardiolipin-specific deacylase 1, mitochondrial; found in 2 microbes, among them Saccharomyces cerevisiae, Schizosaccharomyces pombe; source RHEA
CL(15:1(9Z)/15:1(9Z)/15:1(9Z)/27:1(11Z)) => 2-MLCL(15:1(9Z)/0:0/15:1(9Z)/27:1(11Z)); enzyme: Cardiolipin-specific deacylase 1, mitochondrial; found in 2 microbes, among them Saccharomyces cerevisiae, Schizosaccharomyces pombe; source RHEA
CL(15:1(9Z)/15:1(9Z)/15:1(9Z)/27:1(9Z)) => 2-MLCL(15:1(9Z)/0:0/15:1(9Z)/27:1(9Z)); enzyme: Cardiolipin-specific deacylase 1, mitochondrial; found in 2 microbes, among them Saccharomyces cerevisiae, Schizosaccharomyces pombe; source RHEA
CL(15:1(9Z)/15:1(9Z)/16:0/16:1(11Z)) => 2-MLCL(15:1(9Z)/0:0/16:0/16:1(11Z)); enzyme: Cardiolipin-specific deacylase 1, mitochondrial; found in 2 microbes, among them Saccharomyces cerevisiae, Schizosaccharomyces pombe; source RHEA
CL(15:1(9Z)/15:1(9Z)/16:0/16:1(9Z)) => 2-MLCL(15:1(9Z)/0:0/16:0/16:1(9Z)); enzyme: Cardiolipin-specific deacylase 1, mitochondrial; found in 2 microbes, among them Saccharomyces cerevisiae, Schizosaccharomyces pombe; source RHEA
CL(15:1(9Z)/15:1(9Z)/16:0/18:0) => 2-MLCL(15:1(9Z)/0:0/16:0/18:0); enzyme: Cardiolipin-specific deacylase 1, mitochondrial; found in 2 microbes, among them Saccharomyces cerevisiae, Schizosaccharomyces pombe; source RHEA
CL(15:1(9Z)/15:1(9Z)/16:0/18:1(11Z)) => 2-MLCL(15:1(9Z)/0:0/16:0/18:1(11Z)); enzyme: Cardiolipin-specific deacylase 1, mitochondrial; found in 2 microbes, among them Saccharomyces cerevisiae, Schizosaccharomyces pombe; source RHEA
CL(15:1(9Z)/15:1(9Z)/16:0/18:1(9Z)) => 2-MLCL(15:1(9Z)/0:0/16:0/18:1(9Z)); enzyme: Cardiolipin-specific deacylase 1, mitochondrial; found in 2 microbes, among them Saccharomyces cerevisiae, Schizosaccharomyces pombe; source RHEA
CL(15:1(9Z)/15:1(9Z)/16:0/20:0) => 2-MLCL(15:1(9Z)/0:0/16:0/20:0); enzyme: Cardiolipin-specific deacylase 1, mitochondrial; found in 2 microbes, among them Saccharomyces cerevisiae, Schizosaccharomyces pombe; source RHEA
CL(15:1(9Z)/15:1(9Z)/16:0/20:1(11Z)) => 2-MLCL(15:1(9Z)/0:0/16:0/20:1(11Z)); enzyme: Cardiolipin-specific deacylase 1, mitochondrial; found in 2 microbes, among them Saccharomyces cerevisiae, Schizosaccharomyces pombe; source RHEA
CL(15:1(9Z)/15:1(9Z)/16:0/20:1(13Z)) => 2-MLCL(15:1(9Z)/0:0/16:0/20:1(13Z)); enzyme: Cardiolipin-specific deacylase 1, mitochondrial; found in 2 microbes, among them Saccharomyces cerevisiae, Schizosaccharomyces pombe; source RHEA
CL(15:1(9Z)/15:1(9Z)/16:0/22:0) => 2-MLCL(15:1(9Z)/0:0/16:0/22:0); enzyme: Cardiolipin-specific deacylase 1, mitochondrial; found in 2 microbes, among them Saccharomyces cerevisiae, Schizosaccharomyces pombe; source RHEA
CL(15:1(9Z)/15:1(9Z)/16:0/22:1(11Z)) => 2-MLCL(15:1(9Z)/0:0/16:0/22:1(11Z)); enzyme: Cardiolipin-specific deacylase 1, mitochondrial; found in 2 microbes, among them Saccharomyces cerevisiae, Schizosaccharomyces pombe; source RHEA
CL(15:1(9Z)/15:1(9Z)/16:0/22:1(9Z)) => 2-MLCL(15:1(9Z)/0:0/16:0/22:1(9Z)); enzyme: Cardiolipin-specific deacylase 1, mitochondrial; found in 2 microbes, among them Saccharomyces cerevisiae, Schizosaccharomyces pombe; source RHEA
CL(15:1(9Z)/15:1(9Z)/16:0/24:0) => 2-MLCL(15:1(9Z)/0:0/16:0/24:0); enzyme: Cardiolipin-specific deacylase 1, mitochondrial; found in 2 microbes, among them Saccharomyces cerevisiae, Schizosaccharomyces pombe; source RHEA
CL(15:1(9Z)/15:1(9Z)/16:0/24:1(11Z)) => 2-MLCL(15:1(9Z)/0:0/16:0/24:1(11Z)); enzyme: Cardiolipin-specific deacylase 1, mitochondrial; found in 2 microbes, among them Saccharomyces cerevisiae, Schizosaccharomyces pombe; source RHEA
CL(15:1(9Z)/15:1(9Z)/16:0/24:1(9Z)) => 2-MLCL(15:1(9Z)/0:0/16:0/24:1(9Z)); enzyme: Cardiolipin-specific deacylase 1, mitochondrial; found in 2 microbes, among them Saccharomyces cerevisiae, Schizosaccharomyces pombe; source RHEA
CL(15:1(9Z)/15:1(9Z)/16:0/26:0) => 2-MLCL(15:1(9Z)/0:0/16:0/26:0); enzyme: Cardiolipin-specific deacylase 1, mitochondrial; found in 2 microbes, among them Saccharomyces cerevisiae, Schizosaccharomyces pombe; source RHEA
CL(15:1(9Z)/15:1(9Z)/16:0/26:1(11Z)) => 2-MLCL(15:1(9Z)/0:0/16:0/26:1(11Z)); enzyme: Cardiolipin-specific deacylase 1, mitochondrial; found in 2 microbes, among them Saccharomyces cerevisiae, Schizosaccharomyces pombe; source RHEA